Ankrah2021 - Genome scale metabolic model of Drosophila gut microbe Acetobacter pomorum (BioModels MODEL2002040003): Starch and sucrose metabolism
Organism: Acetobacter pomorum
5 reactions and 3 genes.

reaction | equation | compartment | EC | gene rule | PMID
SUCR: Sucrose hydrolyzing enzyme | H2O + Sucrose -> D-Fructose + D-Glucose | cytoplasm | 3.2.1.10, 3.2.1.20, 3.2.1.26, 3.2.1.48 | - | -
TREHpp: Alpha,alpha-trehalase (periplasm) | H2O + Trehalose -> 2 D-Glucose | periplasm | 3.2.1.28 | - | -
TRE6PS: Alpha,alpha-trehalose-phosphate synthase (UDP-forming) | D-Glucose 6-phosphate + UDP glucose -> H+ + alpha,alpha'-Trehalose 6-phosphate + UDP | cytoplasm | 2.4.1.15 | ApDm4_1746 | -
TRE6PP: Trehalose-phosphatase | H2O + alpha,alpha'-Trehalose 6-phosphate -> Phosphate + Trehalose | cytoplasm | 3.1.3.12 | ApDm4_1745 | -
TREH: Alpha,alpha-trehalase | H2O + Trehalose -> 2 D-Glucose | cytoplasm | 3.2.1.28 | ApDm4_0544 | -

Genes: ApDm4_1746, ApDm4_1745, ApDm4_0544